Organism: Xanthomonas oryzae pv. oryzae (strain KACC10331 / KXO85)

Sub-pathway: pyridoxine 5'-phosphate from D-erythrose 4-phosphate
Step 3 of 5: Phosphoserine aminotransferase, gene serC (XOO2388), UniProt Q5H079, EC 2.6.1.52
  O-phospho-L-serine + 2-oxoglutarate = 3-phosphooxypyruvate + L-glutamate [RHEA:14329]
  4-(phosphooxy)-L-threonine + 2-oxoglutarate = (R)-3-hydroxy-2-oxo-4-phosphooxybutanoate + L-glutamate [RHEA:16573]
  Cofactors: pyridoxal 5'-phosphate
  Location: Cytoplasm
  Function: Catalyzes the reversible conversion of 3-phosphohydroxypyruvate to phosphoserine and of 3-hydroxy-2-oxo-4-phosphonooxybutanoate to phosphohydroxythreonine.
  Evidence for the pathway: by sequence model
Step 5 of 5: Pyridoxine 5'-phosphate synthase, gene pdxJ (XOO0012), UniProt Q5H704, EC 2.6.99.2
  3-amino-2-oxopropyl phosphate + 1-deoxy-D-xylulose 5-phosphate = pyridoxine 5'-phosphate + phosphate + 2 H2O + H(+) [RHEA:15265]
  Location: Cytoplasm
  Function: Catalyzes the complicated ring closure reaction between the two acyclic compounds 1-deoxy-D-xylulose-5-phosphate (DXP) and 3-amino-2-oxopropyl phosphate (1-amino-acetone-3-phosphate or AAP) to form pyridoxine 5'-phosphate (PNP) and inorganic phosphate.
  Evidence for the pathway: by sequence model

Pathway: pyridoxine 5'-phosphate biosynthesis (cofactor biosynthesis) in Xanthomonas oryzae pv. oryzae (strain KACC10331 / KXO85).
